MNXR173762: solavetivol,NADPH:oxygen 2-oxidoreductase

Reaction: solavetivol (MNXM1371477) + H(+) (MNXM1) + O2 (MNXM735438) + NADPH (MNXM738702) = NADP(+) (MNXM5) + solavetivone (MNXM733475) + 2 H2O (WATER)
Mass and charge balanced.
EC numbers: 1.14.13.121 (Transferred entry: 1.14.14.151)

The same reaction in each source database:
- ModelSEED rxn16421 (solavetivol,NADPH:oxygen 2-oxidoreductase; (-)-vetispiradiene,NADPH:oxygen 2alpha-oxidoreductase; HPO; Hyoscymus muticus premnaspirodiene oxygenase; R09577; solavetivol monooxygenase): NADPH + O2 + H+ + Solavetivol = 2 H2O + NADP + Solavetivone
